Protein: PPP3CB (protein phosphatase 3 catalytic subunit beta)
Species: Homo sapiens
Database: PhosphoSitePlus regulatory sites
Protein type: EC 3.1.3.16; PHOSPHATASE; Protein phosphatase, Ser/Thr (non-receptor)
UniProt: P16298

Modified sites with a known effect (1):
- K327 ubiquitylation: YLDVYNNkAAVLKYE | process: cell cycle regulation; cell growth, inhibited; transcription, inhibited | note: USP16 regulates T cell proliferation and cell-cycle entry; Ubiquitination of PPP3CB  impairs NFAT recruitment and transcription of NFAT-targeted genes | PMID 31135381
